The Maurocalcine (MaCa) Family (TC 8.B.16)
==========================================

Transporter Classification Database family. Class 8: Accessory Factors Involved in Transport; subclass 8.B: Ribosomally synthesized protein/peptide toxins/agonists that target channels and carriers. Superfamily: Huwentoxin Superfamily.

Maurocalcine (maurocalcin) (MCa) is a 33-amino acid residue peptide that was initially identified in the Tunisian scorpion, Scorpion maurus palmatus. This peptide triggers interest for three main reasons. First, it helps unravelling the mechanistic basis of Ca2+ mobilization from the sarcoplasmic reticulus because of its sequence homology with a calcium channel domain in excitation-contraction coupling. Second, it shows potent pharmacological properties because of its ability to activate the ryanodine receptor. Finally, it is of technological value because of its ability to carry cell-impermeable compounds across the plasma membrane. Mabrouk et al., 2007 characterized the molecular determinants that underlie the pharmacological and cell-penetrating properties of maurocalcin. They identify several key amino acid residues of the peptide that determine cell penetrability. Basic amino acid residues are required for an interaction with negatively charged lipids of the plasma membrane. Maurocalcine analogues that penetrate better have stronger interactions with negatively charged lipids.